KEGG pathway: Zeatin biosynthesis

38 reactions in ModelSEED biochemistry, ordered through shared intermediates.

1. rxn02836 | 2-Isopentenyl-diphosphate:AMP delta2-isopentenyltransferase | AMP + DMAPP => PPi + Isopentenyl-AMP | EC 2.5.1.27
2. rxn07858 | R08069 | H2O + Isopentenyl-AMP => Phosphate + Isopentenyl adenosine | dG'0 -3.3 +/- 1.5 kcal/mol (dGPredictor)
3. rxn07861 | R08072 | H2O + Isopentenyl adenosine <=> D-Ribose + N6-Dimethylallyladenine | dG'0 -0.7 +/- 0.7 kcal/mol (eQuilibrator)
4. rxn02645 | S-Adenosyl-L-methionine:N6-(delta2-isopentenyl)-adenine 3-(3-amino-3-carboxypropyl)-transferase | S-Adenosyl-L-methionine + N6-Dimethylallyladenine => 5-Methylthioadenosine + Discadenine | EC 2.5.1.24
5. rxn07841 | 2-Isopentenyl-diphosphate:ATP delta2-isopentenyltransferase | ATP + H+ + DMAPP => PPi + Isopentenyl-ATP | EC 2.5.1.-, 2.5.1.112
6. rxn07850 | R08061 | H2O + Isopentenyl-ATP => Phosphate + H+ + Isopentenyl-ADP | dG'0 -6.7 +/- 1.5 kcal/mol (dGPredictor)
7. rxn07851 | R08062 | H2O + Isopentenyl-ADP => Phosphate + 2 H+ + Isopentenyl-AMP | dG'0 -7.2 +/- 1.8 kcal/mol (dGPredictor)
8. rxn15714 | R08055 | O2 + Isopentenyl-AMP + Reduced flavoprotein <=> H2O + Oxidized flavoprotein + trans-Zeatin riboside monophosphate
9. rxn11695 | R08065 | 2 H+ + trans-Zeatin riboside monophosphate <=> Dihydrozeatin riboside monophosphate | dG'0 -1.2 +/- 0.6 kcal/mol (eQuilibrator)
10. rxn07860 | R08071 | H2O + Dihydrozeatin riboside monophosphate => Phosphate + Dihydrozeatin riboside | dG'0 -3.3 +/- 1.5 kcal/mol (dGPredictor)
11. rxn07863 | R08074 | H2O + Dihydrozeatin riboside <=> D-Ribose + Dihydrozeatin | dG'0 -0.7 +/- 0.7 kcal/mol (eQuilibrator)
12. rxn07865 | R08076 | UDP-glucose + Dihydrozeatin <=> UDP + H+ + Dihydrozeatin-O-glucoside | EC 2.4.1.-; dG'0 -3.0 +/- 0.6 kcal/mol (eQuilibrator)
13. rxn07842 | 2-Isopentenyl-diphosphate:ADP delta2-isopentenyltransferase | ADP + H+ + DMAPP => PPi + Isopentenyl-ADP | EC 2.5.1.-, 2.5.1.112
14. rxn15713 | R08054 | O2 + Reduced flavoprotein + Isopentenyl-ADP <=> H2O + Oxidized flavoprotein + trans-Zeatin riboside diphosphate
15. rxn11694 | R08064 | H2O + trans-Zeatin riboside diphosphate => Phosphate + 2 H+ + trans-Zeatin riboside monophosphate | dG'0 -7.2 +/- 1.8 kcal/mol (dGPredictor)
16. rxn11696 | R08070 | H2O + trans-Zeatin riboside monophosphate => Phosphate + trans-Zeatin riboside | dG'0 -3.3 +/- 1.5 kcal/mol (dGPredictor)
17. rxn07856 | R08067 | 2 H+ + trans-Zeatin riboside <=> Dihydrozeatin riboside | dG'0 -1.2 +/- 0.6 kcal/mol (eQuilibrator)
18. rxn15719 | R08074 | H2O + Dihydrozeatin riboside <=> Dihydrozeatin + beta-D-Ribofuranose | dG'0 -3.1 +/- 0.5 kcal/mol (eQuilibrator)
19. rxn15717 | R08072 | H2O + Isopentenyl adenosine <=> N6-Dimethylallyladenine + beta-D-Ribofuranose | dG'0 -3.1 +/- 0.5 kcal/mol (eQuilibrator)
20. rxn06952 | N6-dimethylallyladenine:(acceptor) oxidoreductase | H2O + N6-Dimethylallyladenine + A <=> Adenine + 3-Methylbut-2-enal + AH2 | EC 1.5.99.12
21. rxn14073 | delta2-isopentenyl-diphosphate:tRNA isopentenyltransferase | DMAPP + tRNA <=> PPi + tRNA containing 6-isopentenyladenosine | EC 2.5.1.75
22. rxn07866 | R08077 | tRNA containing 6-isopentenyladenosine <=> cis-Prenyl-tRNA
23. rxn07867 | R08078 | cis-Prenyl-tRNA <=> cis-Zeatin riboside monophosphate
24. rxn07868 | R08079 | H2O + cis-Zeatin riboside monophosphate => Phosphate + cis-Zeatin riboside | dG'0 -3.3 +/- 1.5 kcal/mol (dGPredictor)
25. rxn07869 | R08080 | H2O + cis-Zeatin riboside <=> D-Ribose + cis-Zeatin | dG'0 -0.7 +/- 0.7 kcal/mol (eQuilibrator)
26. rxn05022 | UDP-glucose:cis-zeatin O-beta-D-glucosyltransferase | UDP-glucose + cis-Zeatin <=> UDP + H+ + cis-Zeatin-O-glucoside | EC 2.4.1.215; dG'0 -3.0 +/- 0.6 kcal/mol (eQuilibrator)
27. rxn01527 | UDPglucose:zeatin O-beta-D-glucosyltransferase | UDP-glucose + Zeatin <=> UDP + H+ + O-beta-D-Glucosylzeatin | EC 2.4.1.203; dG'0 -3.0 +/- 0.6 kcal/mol (eQuilibrator)
28. rxn01528 | UDP-D-xylose:zeatin O-beta-D-xylosyltransferase | UDP-xylose + Zeatin <=> UDP + H+ + O-beta-D-Xyloxylzeatin | EC 2.4.2.40; dG'0 -3.8 +/- 0.5 kcal/mol (eQuilibrator)
29. rxn02247 | O-Acetyl-L-serine acetate-lyase (adding N6-substituted adenine) | Zeatin + O-Acetyl-L-serine <=> Acetate + H+ + Lupinate | EC 2.5.1.50
30. rxn03972 | dihydrozeatin:NADP oxidoreductase | NADPH + H+ + Zeatin => NADP + Dihydrozeatin | EC 1.3.1.69; dG'0 -14.7 +/- 0.5 kcal/mol (eQuilibrator)
31. rxn07852 | R08063 | H2O + trans-Zeatin riboside triphosphate => Phosphate + H+ + trans-Zeatin riboside diphosphate | dG'0 -6.7 +/- 1.5 kcal/mol (dGPredictor)
32. rxn07862 | R08073 | H2O + trans-Zeatin riboside <=> D-Ribose + Zeatin | dG'0 -0.7 +/- 0.7 kcal/mol (eQuilibrator)
33. rxn07864 | R08075 | UDP-glucose + Zeatin <=> UDP + H+ + trans-Zeatin-7-beta-D-glucoside | EC 2.4.1.-; dG'0 -1.4 +/- 0.6 kcal/mol (eQuilibrator)
34. rxn15712 | R08053 | O2 + Reduced flavoprotein + Isopentenyl-ATP <=> H2O + Oxidized flavoprotein + trans-Zeatin riboside triphosphate
35. rxn15715 | R08066 | O2 + Reduced flavoprotein + Isopentenyl adenosine <=> H2O + Oxidized flavoprotein + trans-Zeatin riboside
36. rxn15718 | R08073 | H2O + trans-Zeatin riboside <=> Zeatin + beta-D-Ribofuranose | dG'0 -3.1 +/- 0.5 kcal/mol (eQuilibrator)
37. rxn15720 | R08080 | H2O + cis-Zeatin riboside <=> cis-Zeatin + beta-D-Ribofuranose | dG'0 -3.1 +/- 0.5 kcal/mol (eQuilibrator)
38. rxn15716 | R08068 | O2 + N6-Dimethylallyladenine + Reduced flavoprotein <=> H2O + Zeatin + Oxidized flavoprotein